A summary of steps for improvement of the production of arbutin
Enhanced biosynthesis of arbutin by engineering shikimate pathway in Pseudomonas chlororaphis P3. Songwei Wang, et al. Microb Cell Fact. 2018;17:174. PMC6230248, F7

A summary of steps for improvement of the production of arbutin. a On the basis of genetic and metabolic engineering; b on the basis of medium factor optimization and fed-batch fermentation
